Relations of Homo sapiens GPHB5 in Comparative Toxicogenomics Database, through Pathway Commons
Pathway Commons computed the links between genes from records about chemicals. Many just mean that two genes share a chemical or a treatment in the cited papers.

GPHB5 is affected by 3-methylcholanthrene [PMID 20348232]; CGP 52608 [PMID 28238834]; benzo[a]pyrene [PMID 27901495]; bisphenol A [PMID 31601247]; disodium selenite [PMID 18175754]; valproic acid [PMID 29154799].
GPHB5 is in a complex with AHR; RORA.